FLT3 Signaling

Organism: Homo sapiens
Source: Reactome R-HSA-9607240; GO: cytokine-mediated signaling pathway (GO:0019221)

Feline McDonough Sarcoma-like tyrosine kinase (FLT3) (also known as FLK2 (fetal liver tyrosine kinase 2), STK-1 (stem cell tyrosine kinase 1) or CD135) is a member of the class III receptor tyrosine kinase family involved in the differentiation, proliferation and survival of hematopoietic progenitor cells and of dendritic cells. Upon FLT3 ligand (FL) binding, the receptor forms dimers and is phosphorylated. Consequently, adapter and signaling molecules bind with the active receptor and trigger the activation of various pathways downstream including PI3K/Akt and MAPK cascades (Grafone T et al. 2012).
References, PMID: 25992210

Parent pathway: Cytokine Signaling in Immune system
Sub-pathways:
- STAT5 Activation
- FLT3 signaling through SRC family kinases
- Negative regulation of FLT3

Steps, following the curated links (steps without a link are placed after those that make their inputs):

Step 1: FLT3LG dimer binds FLT3
Reaction: FLT3 [plasma membrane] + FLT3LG dimer [extracellular region] => FLT3LG dimer:FLT3 [plasma membrane]
FLT3 is a member of the Class III Receptor Tyrosine Kinase Family, which also includes CSF1R, KIT, PDGFRA and PDGFRB. It binds the cytokine FLT3LG (Hannum et al. 1994), which regulates differentiation, proliferation and survival of hematopoietic progenitor cells and dendritic cells.
FLT3LG is probably dimeric. Binding to monomeric FLT3 induces receptor dimerization (Verstraete et al. 2011, Grafone et al. 2012), which promotes phosphorylation of the tyrosine kinase domain, activating the receptor and consequently the downstream effectors. Early studies of FLT3 using a chimeric receptor composed of the extracellular domain of human FMS and the transmembrane and cytoplasmic domains of FLT3 demonstrated the activation of PLCG1, RASA1, SHC, GRB2, VAV, FYN, and SRC pathways. PLCG1, SHC, GRB2, and FYN were found to directly associate with the cytoplasmic domain of FLT3 (Dosil et al. 1993). Later studes using the full-length human receptor identified that FLT3LG binding to FLT3 leads to FLT3 autophosphorylation, association of FLT3 with GRB2, tyrosine phosphorylation of SHC and CBL, formation of a complex that includes CBL, the p85 subunit of PI3K and GAB2, and tyrosine phosphorylation of GAB1 and GAB2 and their association with PTPN11 (SHP-2) and GRB2 (Zhang and Broxmeyer, 2000). PTPN11 (SHP-2), but not PTPN6 (SHP-1) binds GRB2 directly and becomes tyrosine-phosphorylated in response to FLT3LG stimulation. INPP5D (SHIP) also becomes tyrosine-phosphorylated after FLT3LG stimulation but binds to SHC. GAB1 and GAB2 are rapidly tyrosine phosphorylated after FLT3LG stimulation of cells, interacting with tyrosine-phosphorylated PTPN11, p85 subunit of PI3K, GRB2, and SHC (Zhang & Broxmeyer 2000). GAB may mediate the downstream activation of PTPN11, PI3K and thereby PDK1 and AKT which activate the mTOR pathway (Grafone et al. 2012), and possibly the RAS/RAF/MAPK pathway. (Zhang et al. 1999, Marchetto et al. 1999, Zhang e& Broxmeyer 2000). Activation of FLT3 leads to limited activation of STAT5A via a JAK-independent mechanism (Zhang et al. 2000).
FLT3 is mutated in about 1/3 of acute myeloid leukemia (AML) patients, either by internal tandem duplications (ITD) of the juxtamembrane domain or by point mutations usually involving the kinase domain (KD). Both types of mutation constitutively activate FLT3 (Small 2006).
Where:
  FLT3LG dimer = complex of 2 FLT3LG
  FLT3LG dimer:FLT3 = complex of FLT3, FLT3LG dimer
References, PMID: 10482988, 10974037, 10080542, 11027663, 8145851, 7692230, 17124058, 21389326, 25992210
Leads to: step 2

Step 2: FLT3LG dimer:FLT3 binds FLT3
Reaction: FLT3LG dimer:FLT3 + FLT3 => FLT3LG dimer:FLT3 dimer
Location: plasma membrane
Binding of FLT3LG to monomeric FLT3 induces receptor dimerization (Verstraete et al. 2011, Grafone et al. 2012).
Where:
  FLT3LG dimer:FLT3 dimer = complex of FLT3LG dimer:FLT3, FLT3
References, PMID: 8145851, 21389326
Leads to: step 3

Step 3: FLT3LG dimer:FLT3 dimer autophosphorylates
Reaction: FLT3LG dimer:FLT3 dimer [plasma membrane] + 12 ATP [cytosol] => 12 ADP [cytosol] + Active FLT3 [plasma membrane]
Enzyme or catalyst: FLT3LG dimer:FLT3 dimer [plasma membrane], protein tyrosine kinase activity (active unit: FLT3) (EC 2.7.10.2)
Inhibitors (-): FLT3:FLT3-binding type II TKIs [plasma membrane] (active unit: type II FLT3-binding TKIs) | FLT3LG dimer:FLT3:FLT3-binding type I TKIs [plasma membrane] (active unit: type I FLT3-binding TKIs)
Feline McDonough Sarcoma-like tyrosine kinase (FLT3) is a member of the class III tyrosine kinase receptor family. Ligand binding induces conformational changes in FLT3 receptor, which facilitates its dimerization. This process exposes phosphate acceptor sites in the catalytic domain of FLT3. Subsequently, FLT3 autophosphorylates at these sites. Several phosphorylation sites have been reported and there may be more modifications required to fully activate FLT3 (Heiss et al. 2006, Masson et al. 2009, Razumovskaya et al. 2009). Experiments confirming this event were performed in mouse cells.
Where:
  Active FLT3 = complex of 2 Autophosphorylated FLT3, FLT3LG dimer
  Autophosphorylated FLT3: with O4'-phospho-L-tyrosine at 589, O4'-phospho-L-tyrosine at 591, O4'-phospho-L-tyrosine at 599, O4'-phospho-L-tyrosine at 768, O4'-phospho-L-tyrosine at 955, O4'-phospho-L-tyrosine at 969
  FLT3:FLT3-binding type II TKIs = complex of FLT3, type II FLT3-binding TKIs
  type II FLT3-binding TKIs = any of AP24534, AC220, sorafenib, PLX3397, MLN518, XL184, Sutent
  AP24534 = ponatinib [Guide to Pharmacology:5890]
  AC220 = quizartinib [Guide to Pharmacology:5658]
  sorafenib = sorafenib [Guide to Pharmacology:5711]
  PLX3397 = pexidartinib [Guide to Pharmacology:8710]
  MLN518 = tandutinib [Guide to Pharmacology:5695]
  XL184 = cabozantinib [Guide to Pharmacology:5887]
  Sutent = sunitinib [Guide to Pharmacology:5713]
  FLT3LG dimer:FLT3:FLT3-binding type I TKIs = complex of FLT3LG dimer:FLT3, type I FLT3-binding TKIs
  type I FLT3-binding TKIs = any of ARO-002, PKC412, ASP2215, SP924, SU5416, KW-2449, ABT 869, R 406, TTT-3002
  ARO-002 = crenolanib [Guide to Pharmacology:7882]
  PKC412 = midostaurin [Guide to Pharmacology:5702]
  ASP2215 = gilteritinib [Guide to Pharmacology:8708]
  SP924 = lestaurtinib [Guide to Pharmacology:5672]
  SU5416 = semaxanib [Guide to Pharmacology:5056]
  KW-2449 = KW-2449 [Guide to Pharmacology:5691]
  ABT 869 = linifanib [Guide to Pharmacology:5657]
  R 406 = tamatinib [Guide to Pharmacology:5706]
  TTT-3002 = TTT-3002 [Guide to Pharmacology:11134]
References, PMID: 19438505, 19477218, 16684964
Leads to: step 18, step 4, step 17, step 12, step 16
Leads on, in another pathway, to: Active FLT3 binds to LCK (in FLT3 signaling through SRC family kinases); Active FLT3 binds to SOCS6 (in Negative regulation of FLT3); Active FLT3 binds to CSK (in Negative regulation of FLT3); Active FLT3 binds HCK (in FLT3 signaling through SRC family kinases); Active FLT3 binds to SLA2 (in Negative regulation of FLT3); Active FLT3 binds to SYK (in FLT3 signaling through SRC family kinases); Active FLT3 binds FYN (in FLT3 signaling through SRC family kinases); Active FLT3 binds to SOCS2 (in Negative regulation of FLT3); Active FLT3 binds to CBL (in Negative regulation of FLT3); Active FLT3 binds to SLA (in Negative regulation of FLT3); Active FLT3 binds to ABL2 (in Negative regulation of FLT3); Active FLT3 binds to SH2B3 (in Negative regulation of FLT3); PTPRJ dephosphorylates active FLT3 (in Negative regulation of FLT3)

Step 4: Active FLT3 dimer binds GRB2
Reaction: GRB2-1 [cytosol] + Active FLT3 [plasma membrane] => Active FLT3: GRB2 [plasma membrane]
Feline McDonough Sarcoma-like tyrosine kinase (FLT3) is a member of the class III tyrosine kinase receptor family. Ligand binding induces conformational changes in the FLT3 receptor, which facilitates its dimerization and autophosphorylation. Once fully active, FLT3 receptors can associate with growth factor receptor-bound protein 2 (GRB2) and facilitate downstream regulation of effectors (Masson et al. 2009, Chonabayashi et al. 2013). Experiments confirming this event were performed in mouse cells.
Where:
  Active FLT3: GRB2 = complex of GRB2-1, Active FLT3
References, PMID: 23168613, 19438505
Leads to: step 10, step 5

Step 5: Active FLT3:GRB2 binds GAB2
Reaction: Active FLT3: GRB2 [plasma membrane] + GAB2 [cytosol] => Active FLT3:GRB2:GAB2 [plasma membrane]
Feline McDonough Sarcoma-like tyrosine kinase (FLT3) is a member of the class III tyrosine kinase receptor family. Ligand binding induces conformational changes in the FLT3 receptor, which facilitates its dimerization and autophosphorylation. Once fully active, FLT3 receptors can associate with growth factor receptor-bound protein 2 (GRB2). Subsequently, GRB2-associated-binding protein 2 (GAB2) binds GRB2 (Zhang et al. 2000, Masson et al. 2009, Chonabayashi et al. 2013). Experiments confirming this event were performed in mouse cells.
Where:
  Active FLT3:GRB2:GAB2 = complex of Active FLT3: GRB2, GAB2
References, PMID: 23168613, 19438505, 11027663
Leads to: step 6

Step 6: GAB2 in Active FLT3:GRB2:GAB2 is phosphorylated
Reaction: ATP [cytosol] + Active FLT3:GRB2:GAB2 [plasma membrane] => ADP [cytosol] + Active FLT3:GRB2:p-Y-GAB2 [plasma membrane]
Feline McDonough Sarcoma-like tyrosine kinase (FLT3) is a member of the class III tyrosine kinase receptor family. Ligand binding induces conformational changes in the FLT3 receptor, which facilitates its dimerization and autophosphorylation. Once fully active, FLT3 receptors can associate with growth factor receptor-bound protein 2 (GRB2), which then recruits GRB2-associated-binding protein 2 (GAB2). Consequently, GAB2 is phosphorylated (Zhang et al. 2000, Masson et al. 2009, Chonabayashi et al. 2013). The precise phosphorylation mechanism of GAB2 is unclear. Experiments confirming this event were performed in mouse cells.
Where:
  Active FLT3:GRB2:p-Y-GAB2 = complex of p-Y-GAB2, Active FLT3: GRB2
  p-Y-GAB2: with O4'-phospho-L-tyrosine
References, PMID: 23168613, 19438505, 11027663
Leads to: step 7, step 9

Step 7: Active FLT3:GRB2:p-Y-GAB2 binds PIK3R1
Reaction: PIK3R1 [cytosol] + Active FLT3:GRB2:p-Y-GAB2 [plasma membrane] => Active FLT3:GRB2:p-Y-GAB2:PIK3R1 [cytosol]
Feline McDonough Sarcoma-like tyrosine kinase (FLT3) is a member of the class III tyrosine kinase receptor family. Ligand binding induces conformational changes in the FLT3 receptor, which facilitates its dimerization and autophosphorylation. Once fully active, FLT3 receptors can associate with growth factor receptor-bound protein 2 (GRB2), which then recruits GRB2-associated-binding protein 2 (GAB2). Consequently, GAB2 is phosphorylated and recruits phosphatidylinositol 3-kinase regulatory subunit alpha (PIK3R1). The p85 alpha subunit of PIK3R1 is known to bind with GAB2. Ultimately, the PI3K/AKT pathway is activated (Zhang et al. 2000, Masson et al. 2009). Experiments confirming this event were performed in mouse cells.
Where:
  Active FLT3:GRB2:p-Y-GAB2:PIK3R1 = complex of PIK3R1, Active FLT3:GRB2:p-Y-GAB2
References, PMID: 19438505, 11027663
Leads to: step 8
Leads on, in another pathway, to: PI3K-containing complexes phosphorylate PIP2 to PIP3 (in PI3K Cascade); PI3K Cascade

Step 8: Active FLT3:GRB2:p-GAB2:PIK3R1 binds PIK3CA
Reaction: Active FLT3:GRB2:p-Y-GAB2:PIK3R1 [cytosol] + PIK3CA [cytosol] => Active FLT3:GRB2:p-Y GAB2:PI3K [plasma membrane]
The 110 kDa catalytic subunit of PI3K is recruited to the activated FLT3 receptor through interaction with the p85 regulatory subunit. GAB2-mediated conformational changes in the p85 regulatory subunit stimulate interaction with p110, and promote PI3K/AKT signaling downstream of the activated FLT3 receptor (Zhang et al, 1999; Zhang et al, 2000; Masson et al, 2009; Mandelker et al, 2009; Burke et al, 2011; reviewed in Kazi and Ronnstrand, 2019).
Where:
  Active FLT3:GRB2:p-Y GAB2:PI3K = complex of Active FLT3:GRB2:p-Y-GAB2:PIK3R1, PIK3CA
References, PMID: 19438505, 19805105, 9918857, 11027663, 21827948, 31066629

Step 9: Active FLT3:GRB2:p-Y-GAB2 binds PTPN11
Reaction: PTPN11 [cytosol] + Active FLT3:GRB2:p-Y-GAB2 [plasma membrane] => Active FLT3:GRB2:p-Y-GAB2:PTPN11 [plasma membrane]
Feline McDonough Sarcoma-like tyrosine kinase (FLT3) is a member of the class III tyrosine kinase receptor family. Ligand binding induces conformational changes in the FLT3 receptor, which facilitates its dimerization and autophosphorylation. Once fully active, FLT3 receptors can associate with growth factor receptor-bound protein 2 (GRB2), which then recruits GRB2-associated-binding protein 2 (GAB2). Consequently, GAB2 is phosphorylated and recruits tyrosine-protein phosphatase non-receptor type 11 (PTPN11). The serine residue at position 623 in GAB2 is known to be involved in PTPN11 binding (Zhang et al. 2000, Arnaud et al. 2004). The precise association mechanism of GAB2 and PTPN11 is unclear. Experiments confirming this event were performed in mouse cells. Interaction of FLT3 with PTPN11 is known to trigger STAT5 activation in various pathological conditions.
Where:
  Active FLT3:GRB2:p-Y-GAB2:PTPN11 = complex of PTPN11, Active FLT3:GRB2:p-Y-GAB2
References, PMID: 11027663, 15356145
Leads to: STAT5 Activation
Leads on, in another pathway, to: Activators bind STAT5 (in STAT5 Activation); RAF/MAP kinase cascade

Step 10: Active FLT3:GRB2 binds SOS1
Reaction: Active FLT3: GRB2 [plasma membrane] + SOS1 [cytosol] => Active FLT3:GRB2:SOS1 [plasma membrane]
Feline McDonough Sarcoma-like tyrosine kinase (FLT3) is a member of the class III tyrosine kinase receptor family. Ligand binding induces conformational changes in the FLT3 receptor, which facilitates its dimerization and autophosphorylation. Once fully active, FLT3 receptors can associate with growth factor receptor-bound protein 2 (GRB2), which then recruits Son of sevenless homolog 1 (SOS1). Consequently, this triggers the activation of the ERK signaling cascade (Li et al. 1993).
Where:
  Active FLT3:GRB2:SOS1 = complex of Active FLT3: GRB2, SOS1
References, PMID: 8479541
Leads to: step 11

Step 11: SOS1-mediated nucleotide exchange of RAS downstream of FLT3
Reaction: p21 RAS:GDP [plasma membrane] + GTP [cytosol] => GDP [cytosol] + p21 RAS:GTP [plasma membrane]
Enzyme or catalyst: Active FLT3:GRB2:SOS1 [plasma membrane], guanyl-nucleotide exchange factor activity (active unit: SOS1)
Son of sevenless homolog 1 (SOS1) is the guanine nucleotide exchange factor (GEF) for rat sarcoma (RAS) protein. SOS1 activates RAS nucleotide exchange from the inactive form (bound to GDP) to an active form (bound to GTP).
Where:
  p21 RAS:GDP = complex of GDP, mature p21 RAS
  mature p21 RAS = any of S-Farn-Me-PalmS KRAS4A, S-Farn-Me PalmS NRAS, S-Farn-Me-2xPalmS HRAS, S-Farn-Me KRAS4B
  S-Farn-Me-PalmS KRAS4A: with S-farnesyl-L-cysteine methyl ester at 186, S-palmitoyl-L-cysteine at 180
  S-Farn-Me PalmS NRAS: with S-farnesyl-L-cysteine methyl ester at 186, S-palmitoyl-L-cysteine at 181
  S-Farn-Me-2xPalmS HRAS: with S-farnesyl-L-cysteine methyl ester at 186, S-palmitoyl-L-cysteine at 181, S-palmitoyl-L-cysteine at 184
  S-Farn-Me KRAS4B: with S-farnesyl-L-cysteine methyl ester at 185
  p21 RAS:GTP = complex of GTP, mature p21 RAS
References, PMID: 8493579
Leads on, in another pathway, to: RAF/MAP kinase cascade; "Activator" RAF:YWHAB dimer binds RAS:GTP (in RAF activation)

Step 12: Active FLT3 binds to GRB10
Reaction: GRB10 [cytosol] + Active FLT3 [plasma membrane] => active FLT3:GRB10 [plasma membrane]
Growth factor receptor-bound protein 10 (GRB10) can serve as an adaptor linking FLT3 to the p85 subunit of PI3 kinase, and thereby lead to activation of AKT signaling (Kazi and Ronnstrand, 2013; reviewed in Kazi and Ronnstrand, 2019).
Where:
  active FLT3:GRB10 = complex of GRB10, Active FLT3
References, PMID: 23246379, 31066629
Leads to: step 13

Step 13: FLT3 phosphorylates GRB10
Reaction: active FLT3:GRB10 [plasma membrane] + ATP [cytosol] => ADP [cytosol] + active FLT3:p-Y GRB10 [plasma membrane]
Enzyme or catalyst: active FLT3:GRB10 [plasma membrane], protein tyrosine kinase activity (active unit: FLT3) (EC 2.7.10.2)
GRB10 is phosphorylated in response to treatment of cells with FL (Kazi and Ronnstrand, 2013).
Where:
  active FLT3:p-Y GRB10 = complex of p-Y GRB10, Active FLT3
  p-Y GRB10: with O4'-phospho-L-tyrosine
References, PMID: 23246379
Leads to: step 14

Step 14: Active FLT3:p-Y-GRB10 binds PIK3R1
Reaction: PIK3R1 [cytosol] + active FLT3:p-Y GRB10 [plasma membrane] => active FLT3:p-Y GRB10:PIK3R1 [plasma membrane]
GRB10 interacts directly with the p85 subunit of PI3 kinase downstream of active FLT3 (Kazi and Ronnstrand, 2013).
Where:
  active FLT3:p-Y GRB10:PIK3R1 = complex of p-Y GRB10, PIK3R1, Active FLT3
References, PMID: 23246379
Leads to: step 15

Step 15: Active FLT3:p-Y GRB10:PIK3R1 binds PIK3CA
Reaction: PIK3CA [cytosol] + active FLT3:p-Y GRB10:PIK3R1 [plasma membrane] => active FLT3:p-Y GRB10:PI3K [plasma membrane]
GRB10 promotes signaling through the AKT pathway downstream of active FLT3. GRB10 is recruited to the active receptor by binding to phosphorylated tyrosine residues 572 and 793. Once bound, GRB10 recruits PI3K by direct interaction with the p85 regulatory subunit and subsequent recruitment of catalytic subunit (Kazi and Ronnstrand, 2013; reviewed in Kazi and Ronnstrand, 2019).
Where:
  active FLT3:p-Y GRB10:PI3K = complex of p-Y GRB10, PIK3CA, PIK3R1, Active FLT3
References, PMID: 23246379, 31066629

Step 16: Active FLT3 binds PTPN11
Reaction: PTPN11 [cytosol] + Active FLT3 [plasma membrane] => Active FLT3:PTPN11 [plasma membrane]
Feline McDonough Sarcoma-like tyrosine kinase (FLT3) is a member of the class III tyrosine kinase receptor family. Ligand binding induces conformational changes in the FLT3 receptor, which facilitates its dimerization and autophosphorylation. Once fully active, tyrosine-protein phosphatase non-receptor type 11 (PTPN11) has been reported to directly bind to the Y599 site of Flt3 receptors thereby facilitating downstream regulation of effectors (Heiss et al. 2006, Nabinger et al. 2013). Experiments confirming this event were performed in mouse cells. Interaction of FLT3 with PTPN11 is known to trigger STAT5 activation in various pathological conditions (Mizuki M et al. 2000, Rocnik JL et al. 2006).
Where:
  Active FLT3:PTPN11 = complex of PTPN11, Active FLT3
References, PMID: 23103841, 11090077, 16627759, 16684964
Leads to: STAT5 Activation
Leads on, in another pathway, to: Activators bind STAT5 (in STAT5 Activation); RAF/MAP kinase cascade

Step 17: Active FLT3 phosphorylates CDKN1B
Reaction: CDKN1B + ATP => ADP + p-Y88-CDKN1B
Location: cytosol
Enzyme or catalyst: Active FLT3 [plasma membrane], protein tyrosine kinase activity (EC 2.7.10.2)
Active FLT3 binds to the cyclin dependent kinase inihibitor CDKN1B (also known as p27 KIP1) and phosphorylates it at tyrosine 88. (Peschel et al, 2017). Phosphorylation at Y88 dislodges the 3-10 helix of CDKN1B from the active site of CDK2 or CDK4, thus paritally relieving CDKN1B-dependent inhibition (Grimmler et al. 2007). This enables CDK2 (and possibly CDK4) to phosphorylate CDKN1B on threonine residue T187, which is a prerequisite for ubiquitin-mediated degradation of CDKN1B (Montagnoli et al. 1999, Grimmler et al. 2007).
Where:
  p-Y88-CDKN1B: with O4'-phospho-L-tyrosine at 88
References, PMID: 28522571, 17254966, 10323868

Step 18: Active FLT3 binds to GRAP2
Reaction: Active FLT3 [plasma membrane] + GRAP2 [cytosol] => active FLT3:GRAP2 [plasma membrane]
GRB2-related adaptor protein 2 (GRAP2, also known as GADS) binds to active FLT3 through Y955 and Y969, overlapping with the FLT3 binding site of GRB2. GRAP2-binding stimulates FLT3 signaling through the AKT, MAP kinase, STAT and p38 pathways. Expression of GRAP2 promotes proliferation and colony formation in cell lines and tumor formation in a mouse xenograft model (Chougule et al, 2016; reviewed in Kazi and Ronnstrand, 2019).
Where:
  active FLT3:GRAP2 = complex of Active FLT3, GRAP2
References, PMID: 26895103, 31066629

Step 19: FLT3 binds type I TKI
Reaction: FLT3LG dimer:FLT3 [plasma membrane] + type I FLT3-binding TKIs [cytosol] => FLT3LG dimer:FLT3:FLT3-binding type I TKIs [plasma membrane]
FLT3 can be bound and inhibited by class I tyrosine kinase inhibitors including sunitinib, lesaurtinib, crenolanib, gilteritinib and midostaurin, among others. Type I inhibitors bind in the ATP-binding site of the active conformation and prevent activation of the kinase (reviewed in Larrosa-Garcia and Baer, 2017; Lim et al, 2017; Klug et al, 2018).
References, PMID: 28576946, 28851395, 29964125

Step 20: AKT phosphorylates FOXO3 downstream of FLT3
Reaction: FOXO3 + 3 ATP => 3 ADP + p-T32,S253,S315-FOXO3
Location: nucleoplasm
Enzyme or catalyst: Active AKT, protein serine/threonine kinase activity (EC 2.7.11.-)
AKT phosphorylation of the pro-apoptotic Forkhead transcription factor FOXO3 and other Foxo family members occurs downstream of FLT3 and FLT3-ITD-mediated signaling (Scheijen et al, 2004; Brandts et al 2005; reviewed in Kazi and Roonstrand, 2019). AKT-mediated phosphorylation promotes nuclear export, resulting in a decrease in expression of apoptosis-promoting FOXO3-target genes (Brunet et al, 1999; reviewed in Burgering, 2008; Yadav et al, 2018).
Where:
  p-T32,S253,S315-FOXO3: with O-phospho-L-serine at 253, O-phospho-L-serine at 315, O-phospho-L-threonine at 32
  Active AKT = any of p-T308,S473-AKT1, p-T309,S474-AKT2, p-T305,S472-AKT3
  p-T308,S473-AKT1: with O-phospho-L-threonine at 308, O-phospho-L-serine at 473
  p-T309,S474-AKT2: with O-phospho-L-threonine at 309, O-phospho-L-serine at 474
  p-T305,S472-AKT3: with O-phospho-L-threonine at 305, O-phospho-L-serine at 472
References, PMID: 14981546, 29309929, 31066629, 18391968, 10102273, 16266983
Leads to: step 21

Step 21: AKT-phosphorylated FOXO3 translocates to cytosol
Reaction: p-T32,S253,S315-FOXO3 [nucleoplasm] => p-T32,S253,S315-FOXO3 [cytosol]
AKT-mediated phosphorylation of FOXO3 downstream of FLT3 and FLT3-ITD signaling promotes its inactivation and translocation to the cytosol, interfering with its pro-apoptotic transcription factor activity as assessed by protein and RNA levels of BCL2L11/BIM and CDKN1B/p27 KIP (Scheijen et al, 2004; reviewed in Burgering, 2008; Yadav et al, 2018; Kazi and Ronnstrand, 2019)
References, PMID: 14981546, 29309929, 31066629, 18391968

Step 22: FLT3 binds type II TKI
Reaction: FLT3 [plasma membrane] + type II FLT3-binding TKIs [cytosol] => FLT3:FLT3-binding type II TKIs [plasma membrane]
FLT3 can be bound and inhibited by class II tyrosine kinase inhibitors including sunitinib, sorafenib and others. Type II inhibitors bind to the inactive conformation of the kinase and prevent its activation (reviewed in Larrosa-Garcia and Baer, 2017; Lim et al, 2017; Klug et al, 2018).
References, PMID: 28576946, 28851395, 29964125

Step 23: FOXO3-dependent BCL2L11 gene expression
Reaction: BIM gene (BCL2L11) [nucleoplasm] => BCL2L11 [cytosol]
Activated by: FOXO3 [nucleoplasm] (active unit: FOXO3)
BCL2L11 (also known as BIM) is a pro-apoptotic factor whose expression is downregulated by FLT3 signaling as a consequence of AKT-dependent FOXO3 phosphorylation and nuclear export (Brandts et al, 2005; Scheijen et al, 2004; reviewed in Kazi and Ronnstrand, 2019; Yadav et al, 2018).. Downregulation of BCL2L11 may contribute to evasion of apoptosis and promote cellular survival downstream of FLT3 and FLT3 ITD signaling (Nordigarden et al, 2009).
References, PMID: 14981546, 19064725, 29309929, 16266983

Step 24: FOXO3-dependent CDKN1B gene expression
Reaction: CDKN1B gene [nucleoplasm] => CDKN1B [cytosol]
Activated by: FOXO3 [nucleoplasm] (active unit: FOXO3)
The promoter of the CDKN1B gene, encoding CDK inhibitor p27Kip1, contains forkhead box elements that are required for induction of CDKN1B gene transcription by FOXO transcription factors FOXO1, FOXO3 (Dijkers et al, 2000, Lees et al, 2008) and FOXO4 (Medema et al, 2000). Direct binding of FOXO transcription factors to the CDKN1B gene promoter has not been demonstrated.
CDKN1B expression is downregulated by FLT3- and FLT3-ITD signaling as a consequence of AKT-dependent FOXO3 phosphorylation and nuclear export. Downregulation of CDKN1B may contribute to cellular proliferation downstream of FLT3 signaling (Brandts et al, 2005; Scheijen et al, 2004; reviewed in Kazi and Ronnstrand, 2019; Yadav et al, 2018). Active FLT3 may also promote cell cycle progression by directly phopshorylating and inhibiting CDKN1B (Peschel et al, 2017).
References, PMID: 14981546, 28522571, 11094066, 18787071, 29309929, 31066629, 10783894, 16266983

Genes (sub-pathways included) (38): ABL2, AKT1, AKT2, AKT3, BCL2L11, CBL, CDKN1B, CSK, FLT3, FLT3LG, FOXO3, FYN, GAB2, GRAP2, GRB10, GRB2, HCK, HRAS, KRAS, LCK, NRAS, PIK3CA, PIK3R1, PTPN11, PTPRJ, RPS27A, SH2B3, SLA, SLA2, SOCS2, SOCS6, SOS1, STAT5A, STAT5B, SYK, UBA52, UBB, UBC